INSC-LGN-PAR3 complex
Homo sapiens, CORUM

Synonyms: INSC-GPSM2-PARD3 complex
Functions: establishment of cell polarity
Cell line: COS-7 cells
Purification: coimmunoprecipitation
Reference: PMID 16458856

Subunits (3):
- GPSM2 (G protein signaling modulator 2): G-protein-signaling modulator 2
- PARD3 (par-3 family cell polarity regulator): Partitioning defective 3 homolog
- INSC (INSC spindle orientation adaptor protein): Protein inscuteable homolog
